Olfr670 (MGI:MGI:3030504)
Organism: Mus musculus
Type: Gene Ontology causal activity model

Annotated activities:
- Or52e18 acts causally upstream of or within G protein-coupled receptor signaling pathway [sequence alignment: PMID 14611657]
- Or52e18 acts causally upstream of or within sensory perception of smell [sequence alignment: PMID 14611657]
- Or52e18 has olfactory receptor activity [sequence alignment: PMID 14611657]
Other statements:
- Or52e18 (located in membrane) [sequence alignment: PMID 14611657]